Organism: Neurospora crassa (strain ATCC 24698 / 74-OR23-1A / CBS 708.71 / DSM 1257 / FGSC 987)

Member: Phosphoenolpyruvate carboxykinase (ATP), gene acu-6, UniProt Q7RVS9, EC 4.1.1.49
  oxaloacetate + ATP = phosphoenolpyruvate + ADP + CO2 [RHEA:18617]
Member: Triosephosphate isomerase, gene tpi-1, UniProt Q7S2Z9, EC 5.3.1.1
  D-glyceraldehyde 3-phosphate = dihydroxyacetone phosphate [RHEA:18585]

Pathway: gluconeogenesis (carbohydrate biosynthesis) in Neurospora crassa (strain ATCC 24698 / 74-OR23-1A / CBS 708.71 / DSM 1257 / FGSC 987).
